Relations of Homo sapiens INTS11 in Comparative Toxicogenomics Database, through Pathway Commons
Gene-to-gene relations here were derived automatically, often by joining two papers through a shared chemical. They need not mean that one gene acts on the other.

INTS11 has its expression controlled by NOG [PMID 27188386].
INTS11 is affected by (-)-demecolcine [PMID 23649840]; 14-Deoxy-11,12-didehydroandrographolide [PMID 22101062]; Arsenic [PMID 25304211]; Vincristine [PMID 23649840]; acrolein [PMID 32699268, 32845096]; alpha-pinene [PMID 32699268]; aristolochic acid A [PMID 33212167]; cyclosporin A [PMID 27989131]; diazinon [PMID 22964155]; dorsomorphin [PMID 27188386]; formaldehyde [PMID 23649840]; ivermectin [PMID 32959892]; ozone [PMID 32699268, 32845096]; phenylmercury acetate [PMID 26272509, 27188386]; valproic acid [PMID 23179753, 29154799]; volatile organic compound [PMID 32699268].